Caption: (A) Local biosynthetic pathway of nE2, nT, and nDHT in rodent hippocampus. Male and female. Abbreviations used are: progesterone (PROG), dehydroepiandrosterone (DHEA), androstenedione (ADione), estrone (E1), allopregnanolone (Allo), circulating E2 (cir-E2), circulating T (cir-T), circulating PROG (cir-PROG). (B) Local synthetic pathway of nE2, nT, and nDHT in male and female rat hippocampus is shown with circulating sex-steroids. Hippocampal nT may be a combination of nT and penetrated part of cir-T. Upon castration of male, nT is significantly decreased to 20–30% of intact rat level (Hojo et al., 2009). A very weak contribution of cir-E2 to nE2 is suggested, because the level of cir-E2 is much lower than locally synthesized E2. Female nE2, cir-E2, nT, and cir-T show oscillation along estrous cycle. Some contribution of circulating PROG (cir-PROG) to hippocampal neuro-PROG (nPROG) may exist. Numerical data of concentration of steroids are taken from Hojo et al. (2009) and Kato et al. (2013). Note that the whole blood concentrations of cir-T, cir-E2, and cir-PROG are used here, and they are approximately half of plasma concentrations. BBB is the blood brain barrier
Paper: Local synthesis and function of neuro-estrogen and neuro-androgen: impact on the hippocampus-related cognition and neuronal plasticity. Suguru Kawato, et al. Front Cell Neurosci. 2026 Jan 28;19(NA). PMC12892977, F1
Pathway figure: Local biosynthetic pathway of nE2, nT, and nDHT in rodent hippocampus
